Maltol (cpd08715) in ModelSEED biochemistry

formula C6H6O3, charge 0, mass 125.0; SMILES Cc1occc(=O)c1O; InChIKey XPCTZQVDEJYUGT-UHFFFAOYSA-N

Synonyms: 2-methyl-3-hydroxy-4H-pyran-4-one

KEGG C11918; MetaCyc CPD-15508

Formed in:
- dTDP-3,4-dioxo-2,6-dideoxy-D-glucose => H+ + dTDP + Maltol (rxn41013)
Consumed in:
- Maltol => dTDP 1-ester with (6R)-5,6-dihydro-4-hydroxy-6-methyl-5-oxo-2H-pyran (rxn04305)